MNXR161747: Phospholipid: diacylglycerol acyltransferase (14:0/16:1(9Z)/16:0)

Reaction: 1,2-Diacyl-sn-glycerol(14:0/16:1(9Z)) + Phosphatidylcholine(18:2(9Z,12Z)/16:0) = 1-18:2(9Z,12Z)-2-lysophosphatidylcholine + Triacylglycerol (14:0/16:1(9Z)/16:0)
Not balanced or not checked.
Compounds:
- 1,2-Diacyl-sn-glycerol(14:0/16:1(9Z)) (MNXM1091499; biggM:12dgr1401619Z)
- Phosphatidylcholine(18:2(9Z,12Z)/16:0) (MNXM1093779; biggM:pc182n6160)
- 1-18:2(9Z,12Z)-2-lysophosphatidylcholine (MNXM1091653; biggM:1agpc182)
- Triacylglycerol (14:0/16:1(9Z)/16:0) (MNXM1094159; biggM:tag1401619Z160)

The same reaction in each source database:
- BiGG PLDAGAT_MYRS_HDE_PALM_PC_8_c (Phospholipid: diacylglycerol acyltransferase (14:0/16:1(9Z)/16:0)): 1-18:2(9Z,12Z)-2-lysophosphatidylcholine + Triacylglycerol (14:0/16:1(9Z)/16:0) = 1,2-Diacyl-sn-glycerol(14:0/16:1(9Z)) + Phosphatidylcholine(18:2(9Z,12Z)/16:0)
